thunberginol B
Rattus norvegicus, Comparative Toxicogenomics Database, MeSH C079056

Thunberginol B results in decreased phosphorylation of protein:
- Jun (PMID 17950587)

Interactions in context:
- thunberginol B inhibits the reaction [Calcimycin results in increased expression of CSF2 mRNA] (PMID 17950587)
- thunberginol B inhibits the reaction [Calcimycin results in increased expression of FOS mRNA] (PMID 17950587)
- thunberginol B inhibits the reaction [Calcimycin results in increased expression of IL13 mRNA] (PMID 17950587)
- thunberginol B inhibits the reaction [Calcimycin results in increased expression of IL3 mRNA] (PMID 17950587)
- thunberginol B inhibits the reaction [Calcimycin results in increased expression of IL4 mRNA] (PMID 17950587)
- thunberginol B results in decreased phosphorylation of and results in decreased activity of MAPK1 protein (PMID 17950587)
- thunberginol B results in decreased phosphorylation of and results in decreased activity of MAPK3 protein (PMID 17950587)
- thunberginol B inhibits the reaction [Calcimycin results in increased expression of TNF mRNA] (PMID 17950587)
